iECB_1328: Lipopolysaccharide Biosynthesis / Recycling
Organism: Escherichia coli B str. REL606
56 reactions and 43 genes.

1. Core oligosaccharide lipid A transport via ABC system (periplasm) (COLIPAabcpp)
   ATP [cytosol] + Core oligosaccharide lipid A [cytosol] + H2O [cytosol] => ADP [cytosol] + Core oligosaccharide lipid A [periplasm] + H+ [cytosol] + Phosphate [cytosol]
   Genes: msbA [ECB_00918]

2. Lipid A core kinase (periplasm) (COLIPAKpp)
   Core oligosaccharide lipid A + Undecaprenyl diphosphate => Core oligosaccharide lipid A diphosphate + Undecaprenyl phosphate  (periplasm)
   Genes: yeiU [ECB_02104]

3. Core oligosaccharide lipid A diphosphate transport via ABC system (periplasm to extracellular) (COLIPAPabctex)
   ATP [cytosol] + Core oligosaccharide lipid A diphosphate [periplasm] + H2O [cytosol] => ADP [cytosol] + Core oligosaccharide lipid A diphosphate [extracellular space] + H+ [cytosol] + Phosphate [cytosol]
   Genes: yhbN [ECB_03065] and yhbG [ECB_03066] and yrbK [ECB_03064] and yjgP [ECB_04127] and yjgQ [ECB_04128]

4. Undecaprenyl phosphate transport (cytoplasm to periplasm) (UDCPPtppi)
   Undecaprenyl phosphate [periplasm] => Undecaprenyl phosphate [cytosol]

5. Undecaprenyl phosphate-L-Ara4FN transferase (UPLA4FNT)
   Undecaprenyl phosphate + Uridine 5''-diphospho-{beta}-4-deoxy-4-formamido-L-arabinose => Undecaprenyl phosphate-4-amino-4-formyl-L-arabinose + UDP  (cytosol)
   Genes: yfbF [ECB_02180]

6. Undecaprenyl phosphate-L-Ara4FN formylase (UPLA4FNF)
   H2O + Undecaprenyl phosphate-4-amino-4-formyl-L-arabinose => Formate + Undecaprenyl phosphate-4-amino-4-deoxy-L-arabinose  (cytosol)
   Genes: yfbH [ECB_02182]

7. Transport (cytoplasm to periplasm) (ULA4Ntppi)
   Undecaprenyl phosphate-4-amino-4-deoxy-L-arabinose [cytosol] => Undecaprenyl phosphate-4-amino-4-deoxy-L-arabinose [periplasm]
   Genes: yfbW [ECB_02184] and yfbJ [ECB_02185]

8. 4-amino-4-deoxy-L-arabinotransferase (LPS lipid A modification, periplasmic face of membrane)) (LA4NTpp)
   Core oligosaccharide lipid A + Undecaprenyl phosphate-4-amino-4-deoxy-L-arabinose => 4-Amino-4-deoxy-L-arabinose modified core oligosaccharide lipid A + Undecaprenyl phosphate  (periplasm)
   Genes: arnT [ECB_02183]

9. Arabinose modified core oligosaccharide lipid A transport via ABC system (periplasm to extracellular) (ACOLIPAabctex)
   4-Amino-4-deoxy-L-arabinose modified core oligosaccharide lipid A [periplasm] + ATP [cytosol] + H2O [cytosol] => 4-Amino-4-deoxy-L-arabinose modified core oligosaccharide lipid A [extracellular space] + ADP [cytosol] + H+ [cytosol] + Phosphate [cytosol]
   Genes: yhbN [ECB_03065] and yhbG [ECB_03066] and yrbK [ECB_03064] and yjgP [ECB_04127] and yjgQ [ECB_04128]

10. Core oligosaccharide lipid A transport via ABC system (periplasm to extracellular) (COLIPAabctex)
   ATP [cytosol] + Core oligosaccharide lipid A [periplasm] + H2O [cytosol] => ADP [cytosol] + Core oligosaccharide lipid A [extracellular space] + H+ [cytosol] + Phosphate [cytosol]
   Genes: yhbN [ECB_03065] and yhbG [ECB_03066] and yrbK [ECB_03064] and yjgP [ECB_04127] and yjgQ [ECB_04128]

11. Core oligosaccharide lipid A:hexadecanoate transferase (n-C16:0) (extracellular membrane) (LIPAHT2ex)
   Core oligosaccharide lipid A + H+ + Hexadecanoate (n-C16:0) => H2O + Hepta-acylated core oligosaccharide lipid A (E. coli)  (extracellular space)
   Genes: crcA [ECB_00592]

12. Enterobacterial common antigen (x4) core oligosaccharide lipid A transport via ABC system (periplasm to extracellular) (ECA4COLIPAabctex)
   ATP [cytosol] + (enterobacterial common antigen)x4 core oligosaccharide lipid A [periplasm] + H2O [cytosol] => ADP [cytosol] + (enterobacterial common antigen)x4 core oligosaccharide lipid A [extracellular space] + H+ [cytosol] + Phosphate [cytosol]
   Genes: yhbN [ECB_03065] and yhbG [ECB_03066] and yrbK [ECB_03064] and yjgP [ECB_04127] and yjgQ [ECB_04128]

13. Enterobacterial common antigen transferase (flippase, cytoplasm to periplasm) (ECAtpp)
   Undecaprenyl-diphospho N-acetylglucosamine-N-acetylmannosaminuronate-N-acetamido-4,6-dideoxy-D-galactose [cytosol] => Undecaprenyl-diphospho N-acetylglucosamine-N-acetylmannosaminuronate-N-acetamido-4,6-dideoxy-D-galactose [periplasm]
   Genes: wzxE [ECB_03670]

14. Enterobacterial common antigen polymerase (periplasm) (ECAP1pp)
   2 Undecaprenyl-diphospho N-acetylglucosamine-N-acetylmannosaminuronate-N-acetamido-4,6-dideoxy-D-galactose => (enterobacterial common antigen)x2 undecaprenyl-diphosphate + H+ + Undecaprenyl diphosphate  (periplasm)
   Genes: wecF [ECB_03672] and wzzE [ECB_03663]

15. Enterobacterial common antigen polymerase (periplasm) (ECAP2pp)
   (enterobacterial common antigen)x2 undecaprenyl-diphosphate + Undecaprenyl-diphospho N-acetylglucosamine-N-acetylmannosaminuronate-N-acetamido-4,6-dideoxy-D-galactose => (enterobacterial common antigen)x3 undecaprenyl-diphosphate + H+ + Undecaprenyl diphosphate  (periplasm)
   Genes: wecF [ECB_03672] and wzzE [ECB_03663]

16. Enterobacterial common antigen polymerase (periplasm) (ECAP3pp)
   (enterobacterial common antigen)x3 undecaprenyl-diphosphate + Undecaprenyl-diphospho N-acetylglucosamine-N-acetylmannosaminuronate-N-acetamido-4,6-dideoxy-D-galactose => (enterobacterial common antigen)x4 undecaprenyl-diphosphate + H+ + Undecaprenyl diphosphate  (periplasm)
   Genes: wecF [ECB_03672] and wzzE [ECB_03663]

17. Glucosyltransferase I (LPS core synthesis) (GLCTR1)
   Inner core oligosaccharide lipid A (E coli) + UDPglucose => Glucosyl-inner core oligosaccharide lipid A + H+ + UDP  (cytosol)
   Genes: waaG [ECB_03488]

18. KDO(2)-lipid IV A transport via ABC system (periplasm to extracellular) (K2L4Aabctex)
   ATP [cytosol] + H2O [cytosol] + KDO(2)-lipid IV(A) [periplasm] => ADP [cytosol] + H+ [cytosol] + KDO(2)-lipid IV(A) [extracellular space] + Phosphate [cytosol]
   Genes: yhbN [ECB_03065] and yhbG [ECB_03066] and yrbK [ECB_03064] and yjgP [ECB_04127] and yjgQ [ECB_04128]

19. 3-deoxy -D-manno-octulosonic -acid 8-phosphate synthase (KDOPS), EC 2.5.1.55
   D-Arabinose 5-phosphate + H2O + Phosphoenolpyruvate => 3-Deoxy-D-manno-octulosonate 8-phosphate + Phosphate  (cytosol)
   Genes: kdsA [ECB_01190]

20. 3-deoxy-manno-octulosonate-8-phosphatase (KDOPP), EC 3.1.3.45
   H2O + 3-Deoxy-D-manno-octulosonate 8-phosphate => 3-Deoxy-D-manno-2-octulosonate + Phosphate  (cytosol)
   Genes: yrbI [ECB_03063]

21. 3-deoxy-manno-octulosonate cytidylyltransferase (KDOCT2), EC 2.7.7.38
   CTP + 3-Deoxy-D-manno-2-octulosonate => CMP-3-deoxy-D-manno-octulosonate + Diphosphate  (cytosol)
   Genes: kdsB [ECB_00922]

22. 3-deoxy-D-manno-octulosonic acid transferase (MOAT), EC 2.4.99.12
   CMP-3-deoxy-D-manno-octulosonate + 2,3,2'3'-Tetrakis(beta-hydroxymyristoyl)-D-glucosaminyl-1,6-beta-D-glucosamine 1,4'-bisphosphate => CMP + H+ + KDO-lipid IV(A)  (cytosol)
   Genes: waaA [ECB_03490]

23. 3-deoxy-D-manno-octulosonic acid transferase (MOAT2), EC 2.4.99.13
   CMP-3-deoxy-D-manno-octulosonate + KDO-lipid IV(A) => CMP + H+ + KDO(2)-lipid IV(A)  (cytosol)
   Genes: waaA [ECB_03490]

24. Endotoxin Synthesis (lauroyl transferase) (EDTXS1), EC 2.3.1.241
   Dodecanoyl-ACP (n-C12:0ACP) + KDO(2)-lipid IV(A) => Acyl carrier protein + KDO(2)-lipid IV(A) with laurate  (cytosol)
   Genes: htrB [ECB_01050]

25. UDP-N-acetylglucosamine acyltransferase (UAGAAT), EC 2.3.1.129
   (R)-3-Hydroxytetradecanoyl-[acyl-carrier protein] + UDP-N-acetyl-D-glucosamine <=> Acyl carrier protein + UDP-3-O-(3-hydroxytetradecanoyl)-N-acetylglucosamine  (cytosol)
   Genes: acpP [ECB_01090] and lpxA [ECB_00179]

26. UDP-3-O-acetylglucosamine deacetylase (UHGADA), EC 3.5.1.108
   H2O + UDP-3-O-(3-hydroxytetradecanoyl)-N-acetylglucosamine => Acetate + UDP-3-O-(3-hydroxytetradecanoyl)-D-glucosamine  (cytosol)
   Genes: lpxC [ECB_00097]

27. UDP-3-O-(3-hydroxymyristoyl)glucosamine acyltransferase (U23GAAT), EC 2.3.1.191
   (R)-3-Hydroxytetradecanoyl-[acyl-carrier protein] + UDP-3-O-(3-hydroxytetradecanoyl)-D-glucosamine => Acyl carrier protein + H+ + UDP-2,3-bis(3-hydroxytetradecanoyl)glucosamine  (cytosol)
   Genes: lpxD [ECB_00177]

28. Lipid A disaccaride synthase (LPADSS), EC 2.4.1.182
   2,3-Bis(3-hydroxytetradecanoyl)-beta-D-glucosaminyl 1-phosphate + UDP-2,3-bis(3-hydroxytetradecanoyl)glucosamine => H+ + Lipid A Disaccharide + UDP  (cytosol)
   Genes: lpxB [ECB_00180]

29. Tetraacyldisaccharide 4'kinase (TDSK), EC 2.7.1.130
   ATP + Lipid A Disaccharide => ADP + H+ + 2,3,2'3'-Tetrakis(beta-hydroxymyristoyl)-D-glucosaminyl-1,6-beta-D-glucosamine 1,4'-bisphosphate  (cytosol)
   Genes: lpxK [ECB_00919]

30. UDP-sugar hydrolase (USHD), EC 3.6.1.54
   H2O + UDP-2,3-bis(3-hydroxytetradecanoyl)glucosamine => 2 H+ + 2,3-Bis(3-hydroxytetradecanoyl)-beta-D-glucosaminyl 1-phosphate + UMP  (cytosol)
   Genes: ybbF [ECB_00474]

31. Endotoxin Synthesis (myristoyl transferase) (EDTXS2), EC 2.3.1.243
   KDO(2)-lipid IV(A) with laurate + Myristoyl-ACP (n-C14:0ACP) => Acyl carrier protein + KDO(2)-lipid (A)  (cytosol)
   Genes: msbB [ECB_01826]

32. Heptosyltransferase I (LPS core synthesis) (HEPT1), EC 2.4
   ADP-L-glycero-D-manno-heptose + KDO(2)-lipid (A) => ADP + H+ + Heptosyl-kdo2-lipidA  (cytosol)
   Genes: waaC [ECB_03478]

33. Heptosyltransferase II (LPS core synthesis) (HEPT2), EC 2
   ADP-L-glycero-D-manno-heptose + Heptosyl-kdo2-lipidA => ADP + H+ + Heptosyl-heptosyl-kdo2-lipidA  (cytosol)
   Genes: waaF [ECB_03477]

34. LPS heptose kinase I (LPS core synthesis) (HEPK1)
   ATP + Heptosyl-heptosyl-kdo2-lipidA => ADP + H+ + Phospho-heptosyl-heptosyl-kdo2-lipidA  (cytosol)
   Genes: waaP [ECB_03487]

35. Heptosyltransferase III (LPS core synthesis) (HEPT3)
   ADP-L-glycero-D-manno-heptose + Phospho-heptosyl-heptosyl-kdo2-lipidA => ADP + H+ + Heptosyl-phospho-heptosyl-heptosyl-kdo2-lipidA  (cytosol)
   Genes: waaQ [ECB_03489]

36. Lipid A transport via ABC system (periplasm) (LIPAabcpp)
   ATP [cytosol] + H2O [cytosol] + KDO(2)-lipid (A) [cytosol] => ADP [cytosol] + H+ [cytosol] + KDO(2)-lipid (A) [periplasm] + Phosphate [cytosol]
   Genes: msbA [ECB_00918]

37. Lipid A transport via ABC system (periplasm to extracellular) (LIPAabctex)
   ATP [cytosol] + H2O [cytosol] + KDO(2)-lipid (A) [periplasm] => ADP [cytosol] + H+ [cytosol] + KDO(2)-lipid (A) [extracellular space] + Phosphate [cytosol]
   Genes: yhbN [ECB_03065] and yhbG [ECB_03066] and yrbK [ECB_03064] and yjgP [ECB_04127] and yjgQ [ECB_04128]

38. Lipid A:hexadecanoate transferase (n-C16:0) (extracellular membrane) (LIPAHTex)
   H+ + Hexadecanoate (n-C16:0) + KDO(2)-lipid (A) => H2O + Hepta-acylated KDO(2)-lipid (A)  (extracellular space)
   Genes: crcA [ECB_00592]

39. Phosphoethanolamine transferase (c-C16:1) (PETNT161pp)
   KDO(2)-lipid (A) + Phosphatidylethanolamine (dihexadec-9enoyl, n-C16:1) => 1,2-Diacyl-sn-glycerol (dihexadec-9-enoyl, n-C16:1) + Phosphoethanolamine KDO(2)-lipid (A)  (periplasm)
   Genes: yhjW [ECB_03396]

40. Phosphoethanolamine lipid A transport via ABC system (periplasm to extracellular) (ENLIPAabctex)
   ATP [cytosol] + Phosphoethanolamine KDO(2)-lipid (A) [periplasm] + H2O [cytosol] => ADP [cytosol] + Phosphoethanolamine KDO(2)-lipid (A) [extracellular space] + H+ [cytosol] + Phosphate [cytosol]
   Genes: yhbN [ECB_03065] and yhbG [ECB_03066] and yrbK [ECB_03064] and yjgP [ECB_04127] and yjgQ [ECB_04128]

41. Phosphoethanolamine transferase (c-C16:1) (PETNT181pp)
   KDO(2)-lipid (A) + Phosphatidylethanolamine (dioctadec-11-enoyl, n-C18:1) => 1,2-Diacyl-sn-glycerol (dioctadec-11-enoyl, n-C18:1) + Phosphoethanolamine KDO(2)-lipid (A)  (periplasm)
   Genes: yhjW [ECB_03396]

42. Endotoxin Synthesis (palmitoleoyl ACP) (EDTXS3)
   Cis-hexadec-9-enoyl-[acyl-carrier protein] (n-C16:1) + KDO(2)-lipid IV(A) => Acyl carrier protein + KDO(2)-lipid IV(A) with palmitoleoyl  (cytosol)
   Genes: ddg [ECB_02288]

43. Endotoxin Synthesis (myristoyl transferase) (EDTXS4)
   KDO(2)-lipid IV(A) with palmitoleoyl + Myristoyl-ACP (n-C14:0ACP) => Acyl carrier protein + Cold adapted KDO(2)-lipid (A)  (cytosol)
   Genes: msbB [ECB_01826]

44. Lipid (cold) A transport via ABC system (periplasm) (LIPACabcpp)
   ATP [cytosol] + H2O [cytosol] + Cold adapted KDO(2)-lipid (A) [cytosol] => ADP [cytosol] + H+ [cytosol] + Cold adapted KDO(2)-lipid (A) [periplasm] + Phosphate [cytosol]
   Genes: msbA [ECB_00918]

45. Cold lipid A transport via ABC system (periplasm to extracellular) (CLIPAabctex)
   ATP [cytosol] + H2O [cytosol] + Cold adapted KDO(2)-lipid (A) [periplasm] => ADP [cytosol] + H+ [cytosol] + Cold adapted KDO(2)-lipid (A) [extracellular space] + Phosphate [cytosol]
   Genes: yhbN [ECB_03065] and yhbG [ECB_03066] and yrbK [ECB_03064] and yjgP [ECB_04127] and yjgQ [ECB_04128]

46. O16 antigen (x4) core oligosaccharide lipid A transport via ABC system (periplasm to extracellular) (O16A4COLIPAabctex)
   ATP [cytosol] + H2O [cytosol] + (O16 antigen)x4 core oligosaccharide lipid A [periplasm] => ADP [cytosol] + H+ [cytosol] + (O16 antigen)x4 core oligosaccharide lipid A [extracellular space] + Phosphate [cytosol]
   Genes: yhbN [ECB_03065] and yhbG [ECB_03066] and yrbK [ECB_03064] and yjgP [ECB_04127] and yjgQ [ECB_04128]

47. Rhamanosyl-N-acetylglucosamyl-undecaprenyl diphosphate O-acetyltransferase (LPS O16 antigen biosynthesis) (O16AT)
   Acetyl-CoA + Rhamanosyl-N-acetylglucosamyl-undecaprenyl diphosphate => O-acetyl-rhamanosyl-N-acetylglucosamyl-undecaprenyl diphosphate + CoA  (cytosol)
   Genes: wbbJ

48. Glucosyltransferase II (LPS O16 antigen biosynthesis) (O16GLCT2)
   Galactofuranosyl-glucosyl-O-acetyl-rhamanosyl-N-acetylglucosamyl-undecaprenyl diphosphate + UDPglucose => H+ + O16 antigen undecaprenyl diphosphate + UDP  (cytosol)

49. Sedoheptulose 7-phosphate isomerase (S7PI), EC 5.3.1.28
   Sedoheptulose 7-phosphate => D-Glycero-D-manno-heptose 7-phosphate  (cytosol)
   Genes: lpcA [ECB_00217]

50. D-glycero-D-manno-heptose 7-phosphate kinase (GMHEPK)
   ATP + D-Glycero-D-manno-heptose 7-phosphate => ADP + D-Glycero-D-manno-heptose 1,7-bisphosphate + H+  (cytosol)
   Genes: rfaE [ECB_02922]

51. D-glycero-D-manno-heptose 1,7-bisphosphate phosphatase (GMHEPPA)
   D-Glycero-D-manno-heptose 1,7-bisphosphate + H2O => D-Glycero-D-manno-heptose 1-phosphate + Phosphate  (cytosol)
   Genes: gmhB [ECB_00199]

52. D-glycero-D-manno-hepose 1-phosphate adenyltransferase (GMHEPAT), EC 2.7.7.70
   ATP + D-Glycero-D-manno-heptose 1-phosphate + H+ => ADP-D-glycero-D-manno-heptose + Diphosphate  (cytosol)
   Genes: rfaE [ECB_02922]

53. ADP-D-glycero-D-manno-heptose epimerase (AGMHE), EC 5.1.3.20
   ADP-D-glycero-D-manno-heptose => ADP-L-glycero-D-manno-heptose  (cytosol)
   Genes: gumD [ECB_03476]

54. UDP-glucuronate C-4'' decarboxylase (UDPGDC), EC 1.1.1.305
   NAD+ + UDP-D-glucuronate => CO2 + NADH + UDP-4-keto-pyranose  (cytosol)
   Genes: yfbG [ECB_02181]

55. UDP-4''-ketopentose:UDP-4-amino-4-deoxy-L-arabinose aminotransferase (UDPKAAT), EC 2.6.1.87
   L-Glutamate + UDP-4-keto-pyranose <=> 2-Oxoglutarate + Uridine 5''-diphospho-{beta}-4-deoxy-4-amino-L-arabinose  (cytosol)
   Genes: yfbE [ECB_02179]

56. UDP-L-Ara4N formyltransferase (ULA4NFT), EC 2.1.2.13
   10-Formyltetrahydrofolate + Uridine 5''-diphospho-{beta}-4-deoxy-4-amino-L-arabinose => H+ + 5,6,7,8-Tetrahydrofolate + Uridine 5''-diphospho-{beta}-4-deoxy-4-formamido-L-arabinose  (cytosol)
   Genes: yfbG [ECB_02181]

Genes: yhbN, yhbG, yrbK, yjgP, yjgQ, gumD, yeiU, msbA, wecF, wzzE, wzxE, htrB, msbB, ddg, waaG, rfaE, gmhB, waaP, waaC, waaF, waaQ, kdsB, yrbI, kdsA, arnT, crcA, lpxB, waaA, wbbJ, yhjW, lpcA, lpxK, lpxD, acpP, lpxA, yfbG, yfbE, lpxC, yfbW, yfbJ, yfbH, yfbF, ybbF